Relations of Homo sapiens FTH1P23 in Comparative Toxicogenomics Database, through Pathway Commons

FTH1P23 is affected by methylparaben [PMID 31745603].